BOR1 (SGD:S000005219)
Organism: Saccharomyces cerevisiae S288C
Type: Gene Ontology causal activity model

Annotated activities:
- BOR1 has borate efflux transmembrane transporter activity [direct assay: PMID 17459946]
- BOR1 acts in borate transport [mutant phenotype: PMID 17459946]
- BOR1 acts in protein targeting to vacuole [mutant phenotype: PMID 16565073]
Other statements:
- BOR1 (located in cell periphery) [high throughput direct assay: PMID 26928762]
- BOR1 (located in fungal-type vacuole) [direct assay: PMID 16565073]
- BOR1 (located in membrane) [match to sequence model: PMID 11401825]
- BOR1 (located in plasma membrane) [direct assay: PMID 12447444]